MT-ATP8
Organism: Homo sapiens
Identifier: P03928
Protein name: ATP synthase F(0) complex subunit 8

Regulation collected from pathway and interaction resources:
- Binding partners, no direction known: GRB2 [SPIKE; PMID 20936779]; PACSIN1 [SPIKE; PMID 20936779]; RAPGEF2 [SPIKE; PMID 20936779]; WNK1 [SPIKE; PMID 20936779]

Intercellular roles and location: intracellular, receptor, transmembrane